Ligand: CLDN5
Organism: Homo sapiens
Protein name: Claudin-5

Receptors in cell-cell communication lists:
CLDN3 (Claudin-3): listed by CellCall (via LIANA)